Pathway figure: HIF interaction and degradation pathway in normoxic and hypoxic conditions
Paper: Application of Advanced Mass Spectrometry-Based Proteomics to Study Hypoxia Driven Cancer Progression. Arada Vinaiphat, et al. Front Oncol. 2021;11:559822. PMC7940826, F2

Caption: HIF interaction and degradation pathway in normoxic and hypoxic conditions. The level of HIF-α is maintained by the recognition of the von-Hippel Lindau tumor suppressor (pVHL) to the hydroxylated HIF-α subunit for ubiquitylation and subsequently proteasomal degradation under normoxic. Under low oxygen level, untargeted HIF-α subunits accumulate and translocate to the nucleus. Once inside, dimerization of HIF-α with HIF-1β and its co-activators p300/CBP activate the target genes transcription ().
